C1y-C1y:*-*:C1x+C6a+N1x-C1x+C6a+N1x
KEGG reaction class RC00479 (atom-type changes at the reaction centre, the different atoms and the matched atoms)

Substrate-product pairs
L-Proline / D-Proline
Hydroxyproline / cis-4-Hydroxy-D-proline

Reactions
L-Proline <=> D-Proline (R01255)
Hydroxyproline <=> cis-4-Hydroxy-D-proline (R03296)

Pathways
Arginine and proline metabolism (rn00330)
D-Amino acid metabolism (rn00470)
Metabolic pathways (rn01100)

Orthologs
proline racemase [EC:5.1.1.4] (K01777)
4-hydroxyproline epimerase [EC:5.1.1.8] (K12658)
